Peptidoglycan biosynthesis in Geotalea daltonii (strain DSM 22248 / JCM 15807 / FRC-32) (Geobacter daltonii)

Class: Cell wall biogenesis

Member: UDP-N-acetylglucosamine 1-carboxyvinyltransferase, gene murA (Geob_0687), UniProt B9M0L4, EC 2.5.1.7
  phosphoenolpyruvate + UDP-N-acetyl-alpha-D-glucosamine = UDP-N-acetyl-3-O-(1-carboxyvinyl)-alpha-D-glucosamine + phosphate [RHEA:18681]
  Location: Cytoplasm
  Evidence for the pathway: by sequence model
Member: UDP-N-acetylenolpyruvoylglucosamine reductase, gene murB (Geob_0782), UniProt B9M174, EC 1.3.1.98
  UDP-N-acetyl-alpha-D-muramate + NADP(+) = UDP-N-acetyl-3-O-(1-carboxyvinyl)-alpha-D-glucosamine + NADPH + H(+) [RHEA:12248]
  Cofactors: FAD
  Location: Cytoplasm
  Function: Cell wall formation.
  Evidence for the pathway: by sequence model
Member: UDP-N-acetylmuramate--L-alanine ligase, gene murC (Geob_0781), UniProt B9M173, EC 6.3.2.8
  UDP-N-acetyl-alpha-D-muramate + L-alanine + ATP = UDP-N-acetyl-alpha-D-muramoyl-L-alanine + ADP + phosphate + H(+) [RHEA:23372]
  Location: Cytoplasm
  Function: Cell wall formation.
  Evidence for the pathway: by sequence model
Member: UDP-N-acetylmuramoylalanine--D-glutamate ligase, gene murD (Geob_0778), UniProt B9M170, EC 6.3.2.9
  UDP-N-acetyl-alpha-D-muramoyl-L-alanine + D-glutamate + ATP = UDP-N-acetyl-alpha-D-muramoyl-L-alanyl-D-glutamate + ADP + phosphate + H(+) [RHEA:16429]
  Location: Cytoplasm
  Function: Cell wall formation. Catalyzes the addition of glutamate to the nucleotide precursor UDP-N-acetylmuramoyl-L-alanine (UMA).
  Evidence for the pathway: by sequence model
Member: UDP-N-acetylglucosamine--N-acetylmuramyl-(pentapeptide) pyrophosphoryl-undecaprenol N-acetylglucosamine transferase, gene murG (Geob_0780), UniProt B9M172, EC 2.4.1.227
  di-trans,octa-cis-undecaprenyl diphospho-N-acetyl-alpha-D-muramoyl-L-alanyl-D-glutamyl-meso-2,6-diaminopimeloyl-D-alanyl-D-alanine + UDP-N-acetyl-alpha-D-glucosamine = di-trans,octa-cis-undecaprenyl diphospho-[N-acetyl-alpha-D-glucosaminyl-(1->4)]-N-acetyl-alpha-D-muramoyl-L-alanyl-D-glutamyl-meso-2,6-diaminopimeloyl-D-alanyl-D-alanine + UDP + H(+) [RHEA:31227]
  Location: Cell inner membrane; Peripheral membrane protein; Cytoplasmic side
  Function: Cell wall formation. Catalyzes the transfer of a GlcNAc subunit on undecaprenyl-pyrophosphoryl-MurNAc-pentapeptide (lipid intermediate I) to form undecaprenyl-pyrophosphoryl-MurNAc-(pentapeptide)GlcNAc (lipid intermediate II).
  Evidence for the pathway: by sequence model
